Other

11 reactions in ModelSEED biochemistry, ordered through shared intermediates.

1. sn-Glycerol-3-phosphate:NAD+ 2-oxidoreductase (rxn00611): NAD + Glycerol-3-phosphate <=> NADH + H+ + Glycerone-phosphate. EC 1.1.1.8, 1.1.1.94; dG'0 5.6 +/- 1.0 kcal/mol (openTECR)
2. (R)-3-Hydroxybutanoate:NAD+ oxidoreductase (rxn00992): NAD + (R)-3-Hydroxybutanoate <=> NADH + H+ + Acetoacetate. EC 1.1.1.30; dG'0 1.8 +/- 0.9 kcal/mol (openTECR)
3. succinyl-CoA:acetoacetate CoA-transferase (rxn00290): Succinyl-CoA + Acetoacetate <=> Succinate + Acetoacetyl-CoA. EC 2.8.3.5; dG'0 3.2 +/- 0.5 kcal/mol (openTECR)
4. acetyl-CoA:acetoacetyl-CoA C-acetyltransferase (thioester-hydrolysing, carboxymethyl-forming) (rxn01454): H2O + Acetyl-CoA + Acetoacetyl-CoA => CoA + H+ + HMG-CoA. EC 2.3.3.10, 4.1.3.5; dG'0 -6.2 +/- 0.6 kcal/mol (eQuilibrator)
5. (S)-3-hydroxy-3-methylglutaryl-CoA acetoacetate-lyase (acetyl-CoA-forming) (rxn00991): HMG-CoA <=> Acetyl-CoA + Acetoacetate. EC 4.1.3.4; dG'0 -2.8 +/- 0.7 kcal/mol (eQuilibrator)
6. Acetyl-CoA:acetyl-CoA C-acetyltransferase (rxn00178): 2 Acetyl-CoA <=> CoA + Acetoacetyl-CoA. EC 2.3.1.9; dG'0 5.7 +/- 0.6 kcal/mol (openTECR)
7. R164-RXN.c (rxn20671): 4 H+ + Sulfite + H2S => 3 H2O + 2 S
8. anaerobic glycerol-3-phosphate dehydrogenase (rxn26196): Glycerol-3-phosphate + ETR-Quinones <=> Glycerone-phosphate + ETR-Quinols. EC 1.1.5.3
9. unnamed reaction (rxn43338): CoA => 2 Acetyl-CoA
10. unnamed reaction (rxn45115): 3 H+ + Sulfite + 2 H2S => 3 H2O + 3 S
11. Acetoacetate carboxy-lyase (acetone-forming) (rxn00995): H+ + Acetoacetate => CO2 + Acetone. EC 4.1.1.4; dG'0 -7.8 +/- 1.1 kcal/mol (Group contribution)

Classes: Generation of Precursor Metabolite and Energy

Contains: glycerol-3-phosphate shuttle; ketogenesis; ketolysis; sulfur disproportionation I (anaerobic)